Relations of Homo sapiens ALKBH1 in HumanCyc, through Pathway Commons
Pathway Commons derived these pairs by rule from the database's reactions. Any PMIDs belong to those reactions, and may not test the pair.

ALKBH1 catalyses a step that follows the step catalysed by ABAT; D2HGDH [PMID 15070399]; GOT1 [PMID 7460273, 27827456]; GOT1L1; GPT [PMID 1931970]; GPT2 [PMID 11863375]; IDH1 [PMID 15173171]; IDH2 [PMID 11969]; L2HGDH; PSAT1 [PMID 12633500].
ALKBH1 catalyses a step that precedes the step catalysed by ALDH1B1; ALDH2 [PMID 10631996]; ALDH3A1; ALDH3A2; ALDH3B1; ALDH3B2; APRT [PMID 7056730]; DNMT1; DNMT3A; DNMT3B.
ALKBH1 controls consumption of 1-methyladenine; 2-oxoglutarate(2-).
ALKBH1 controls production of acetaldehyde; adenine; formaldehyde; succinate(2-).